LRP-1-Alpha-2-M-annexin VI complex

Organism: Homo sapiens

Subunits:
Alpha-2-macroglobulin (A2M, UniProt P01023). Is able to inhibit all four classes of proteinases by a unique 'trapping' mechanism. This protein has a peptide stretch, called the 'bait region' which contains specific cleavage sites for different proteinases. When a proteinase cleaves the bait region, a conformational change is induced in the protein which traps the proteinase. The entrapped enzyme remains active against low molecular weight substrates (activity against high molecular weight substrates is greatly reduced). Following cleavage in the bait region a thioester bond is hydrolyzed and mediates the covalent binding of the protein to the proteinase
Annexin A6 (ANXA6, UniProt P08133). May associate with CD21. May regulate the release of Ca(2+) from intracellular stores
Prolow-density lipoprotein receptor-related protein 1 (LRP1, UniProt Q07954). Endocytic receptor involved in endocytosis and in phagocytosis of apoptotic cells. Required for early embryonic development. Involved in cellular lipid homeostasis. Involved in the plasma clearance of chylomicron remnants and activated LRPAP1 (alpha 2-macroglobulin), as well as the local metabolism of complexes between plasminogen activators and their endogenous inhibitors. May modulate cellular events, such as APP metabolism, kinase-dependent intracellular signaling, neuronal calcium signaling as well as neurotransmission